cadaverine:lysine antiporter
KEGG ortholog K03757
Symbol: cadB

[Genes in model organisms]
Escherichia coli K-12 MG1655: cadB
